Familial Lipoprotein Lipase Deficiency
Source: PathBank, through Pathway Commons. Organism: Homo sapiens.
Genes (11): AGPAT1, AKR1B1, ALDH3A1, GLYCTK, GPAM, GPD1, GPD2, LIPC, LPL, PLPP1, PLPP2
Small molecules (20): 1,2-dihexadecanoyl-sn-glycerol-3-phosphate; 1,4-benzoquinone; 1-palmitoyl-sn-glycerol 3-phosphate; 2-palmitoylglycerol; 3-phosphoglyceric acid; ADP; ATP; Coenzyme A; D-glyceric acid; DG(16:0/16:0/0:0); alditol; dihydroxyacetone phosphate; glyceraldehyde; hexadecanoic acid; hydroquinone; palmitoyl-CoA; phosphate(3-); sn-glycerol 3-phosphate; tripalmitin; water
The pairs below are inferred automatically from reactions and complexes. Any citations are for those, not for the pair itself.

Network:
- AGPAT1 catalyses a step that precedes the step catalysed by LIPC, PLPP1, PLPP2.
- ALDH3A1 catalyses a step that precedes the step catalysed by GLYCTK [PMID 4561013, 6884990, 12810727, 12815048].
- GLYCTK catalyses a step that precedes the step catalysed by ALDH3A1 [PMID 220505, 5671058, 11579996, 11946484].
- Each of GPAM, LIPC catalyses a step that precedes the step catalysed by AGPAT1.
- GPD2 catalyses a step that precedes the step catalysed by GPAM.
- LPL catalyses a step that precedes the step catalysed by LIPC.
- water is consumed under control of LPL, PLPP1.
- palmitoyl-CoA is consumed under control of AGPAT1, GPAM.
- 1-palmitoyl-sn-glycerol 3-phosphate is consumed under control of AGPAT1.
- sn-glycerol 3-phosphate is consumed under control of GPAM, GPD1.
- dihydroxyacetone phosphate is consumed under control of GPD1, GPD2.
- 1,4-benzoquinone is consumed under control of GPD2.
- 3-phosphoglyceric acid is consumed under control of GLYCTK.
- alditol is consumed under control of AKR1B1.
- DG(16:0/16:0/0:0) is consumed under control of AGPAT1, LIPC.
- D-glyceric acid is consumed under control of ALDH3A1, GLYCTK.
- glyceraldehyde is consumed under control of AKR1B1, ALDH3A1.
- 1,2-dihexadecanoyl-sn-glycerol-3-phosphate is consumed under control of PLPP1 [PMID 8498538]; PLPP2.
- 2-palmitoylglycerol is consumed under control of LIPC.
- tripalmitin is consumed under control of LIPC, LPL.
- water is used to produce DG(16:0/16:0/0:0), hexadecanoic acid, phosphate(3-).
- ATP is used to produce 1,2-dihexadecanoyl-sn-glycerol-3-phosphate, ADP.
- palmitoyl-CoA is used to produce 1,2-dihexadecanoyl-sn-glycerol-3-phosphate, 1-palmitoyl-sn-glycerol 3-phosphate, Coenzyme A, tripalmitin.
- 1-palmitoyl-sn-glycerol 3-phosphate is used to produce 1,2-dihexadecanoyl-sn-glycerol-3-phosphate, Coenzyme A.
- sn-glycerol 3-phosphate is used to produce 1-palmitoyl-sn-glycerol 3-phosphate, Coenzyme A, dihydroxyacetone phosphate.
- Each of dihydroxyacetone phosphate, 1,4-benzoquinone is used to produce hydroquinone, sn-glycerol 3-phosphate.
- 3-phosphoglyceric acid is used to produce D-glyceric acid.
- alditol is used to produce glyceraldehyde, sn-glycerol 3-phosphate.
- DG(16:0/16:0/0:0) is used to produce 1,2-dihexadecanoyl-sn-glycerol-3-phosphate, 2-palmitoylglycerol, ADP, Coenzyme A, hexadecanoic acid, tripalmitin.
- D-glyceric acid is used to produce 3-phosphoglyceric acid, ATP, glyceraldehyde.
- glyceraldehyde is used to produce D-glyceric acid, alditol.
- 1,2-dihexadecanoyl-sn-glycerol-3-phosphate is used to produce DG(16:0/16:0/0:0), phosphate(3-).
- 2-palmitoylglycerol is used to produce alditol, hexadecanoic acid.
- tripalmitin is used to produce DG(16:0/16:0/0:0), hexadecanoic acid.
- AGPAT1 controls production of 1,2-dihexadecanoyl-sn-glycerol-3-phosphate, Coenzyme A, tripalmitin.
- AKR1B1 controls production of alditol, glyceraldehyde.
- ALDH3A1 controls production of D-glyceric acid, glyceraldehyde.
- GLYCTK controls production of 3-phosphoglyceric acid, D-glyceric acid.
- GPAM controls production of 1-palmitoyl-sn-glycerol 3-phosphate, Coenzyme A.
- GPD1 controls production of dihydroxyacetone phosphate, sn-glycerol 3-phosphate.
- GPD2 controls production of hydroquinone, sn-glycerol 3-phosphate.
- LIPC controls production of 2-palmitoylglycerol, DG(16:0/16:0/0:0), alditol, hexadecanoic acid.
- LPL controls production of DG(16:0/16:0/0:0), hexadecanoic acid.
- PLPP1 controls production of DG(16:0/16:0/0:0), phosphate(3-).
- PLPP2 controls production of DG(16:0/16:0/0:0).
- water reacts with 1,2-dihexadecanoyl-sn-glycerol-3-phosphate, tripalmitin.
- ATP reacts with DG(16:0/16:0/0:0).
- palmitoyl-CoA reacts with 1-palmitoyl-sn-glycerol 3-phosphate, DG(16:0/16:0/0:0), sn-glycerol 3-phosphate.
- dihydroxyacetone phosphate reacts with 1,4-benzoquinone.
- ADP reacts with D-glyceric acid.